Left side:
- carbon disulfide: CHEBI:23012; formula CS2, charge 0; SMILES S=C=S
- H2O [water]: CHEBI:15377; formula H2O, charge 0; SMILES O
Right side:
- carbonyl sulfide: CHEBI:16573; formula COS, charge 0; SMILES O=C=S
- hydrogen sulfide [hydrosulfide]: CHEBI:29919; formula HS, charge -1; SMILES [SH-]
- H(+) [hydron]: CHEBI:15378; formula H, charge 1; SMILES [H+]
Reaction SMILES (left to right): S=C=S.[H]O[H]>>O=C=S.[H][S-].[H+]
Status: approved, chemically balanced.

Literature: PMID:22012399

These participants make up RHEA:38147: carbon disulfide + H2O = carbonyl sulfide + hydrogen sulfide + H(+)
Cross-references: MetaCyc RXN-2189; KEGG R10534
Comment: RHEA:38147 part of RHEA:38143
